Organism: Homo sapiens
Category: Metabolite Pathway / Drug Action

## Description
Chloroprocaine exerts its local anaesthetic effect by blocking voltage-gated sodium channels in peripheral neurons. Chloroprocaine diffuses across the neuronal plasma membrane in its uncharged base form. Once inside the cytoplasm, it is protonated and this protonated form enters and blocks the pore of the voltage-gated sodium channel from the cytoplasmic side. For this to happen, the sodium channel must first become active so that so that gating mechanism is in the open state. Therefore chloroprocaine preferentially inhibits neurons that are actively firing.

## Proteins
Sodium/potassium-transporting ATPase subunit alpha-3 (ATP1A3, P13637); Alpha-1A adrenergic receptor (ADRA1A, P35348); Glutamate [NMDA] receptor subunit 3A (GRIN3A, Q8TCU5); Sodium channel subunit beta-1 (SCN1B, Q07699); ATPase, (Na+)/K+ transporting, beta 4 polypeptide (B7ZKV8); Beta-endorphin (POMC, P01203); Sodium channel protein type 10 subunit alpha (SCN10A, Q9Y5Y9); Sodium/potassium-transporting ATPase subunit gamma (FXYD2, P54710); Sodium/potassium-transporting ATPase subunit beta-3 (ATP1B3, P54709); Sodium-dependent noradrenaline transporter (SLC6A2, P23975); Neuroendocrine convertase 2 (PCSK2, P16519); Neuronal acetylcholine receptor subunit alpha-4 (CHRNA4, P43681); Pro-opiomelanocortin (POMC, P01189); D(1A) dopamine receptor (DRD1, P21728); Neuronal acetylcholine receptor subunit beta-2 (CHRNB2, P17787); Sodium-dependent serotonin transporter (SLC6A4, P31645); Sodium/potassium-transporting ATPase subunit beta-1 (ATP1B1, P05026); Sodium/potassium-transporting ATPase subunit beta-2 (ATP1B2, P14415); Sodium/potassium-transporting ATPase subunit alpha-4 (ATP1A4, Q13733); Sodium/potassium-transporting ATPase subunit alpha-1 (ATP1A1, P05023); Voltage-dependent calcium channel subunit alpha-2/delta-2 (CACNA2D2, Q9NY47); Sodium-dependent dopamine transporter (SLC6A3, Q01959); Voltage-dependent P/Q-type calcium channel subunit alpha-1A (CACNA1A, O00555); Mu-type opioid receptor (OPRM1, P35372); Glutamate [NMDA] receptor subunit zeta-1 (GRIN1, Q05586); 5-hydroxytryptamine receptor 1A (HTR1A, P08908); Voltage-dependent L-type calcium channel subunit beta-1 (CACNB1, Q02641); Kv channel-interacting protein 2 (KCNIP2, Q9NS61); Glutamate [NMDA] receptor subunit epsilon-1 (GRIN2A, Q12879); Potassium voltage-gated channel subfamily D member 2 (KCND2, Q9NZV8); Sodium/potassium-transporting ATPase subunit alpha-2 (ATP1A2, P50993)

## Metabolites
Adenosine diphosphate; Adenosine triphosphate; Calcium; Chloroprocaine; Dopamine; Norepinephrine; Phosphate; Potassium; Serotonin; Sodium; Water

## Reactions and transport
1. Transport: Potassium [Cytoplasm] => Potassium [Extracellular Space]; transporter: Nicotinic Acetylcholine Receptor (CHRNB2, CHRNA4), Voltage Gated Potassium Channel (KCND2, KCNIP2)
2. Transport: Sodium [Extracellular Space] => Sodium [Cytoplasm]; transporter: Sodium channel (SCN10A, SCN1B), Nicotinic Acetylcholine Receptor (CHRNB2, CHRNA4)
3. Transport: Calcium [Extracellular Space] => Calcium [Cytoplasm]; transporter: L type Calcium channel (CACNA2D2, CACNB1, CACNA1A), Nicotinic Acetylcholine Receptor (CHRNB2, CHRNA4), Glutamate receptor ionotropic (GRIN3A, GRIN2A, GRIN1)
4. Transport: Norepinephrine => Norepinephrine [Extracellular Space]
5. Transport: Sodium [Extracellular Space] + Norepinephrine [Extracellular Space] => Norepinephrine + Sodium; transporter: Sodium-dependent noradrenaline transporter (SLC6A2)
6. Transport: Serotonin => Serotonin [Extracellular Space]
7. Transport: Sodium [Extracellular Space] + Serotonin [Extracellular Space] => Serotonin + Sodium; transporter: Sodium-dependent serotonin transporter (SLC6A4)
8. Transport: Sodium [Extracellular Space] + Dopamine [Extracellular Space] => Dopamine + Sodium; transporter: Sodium-dependent dopamine transporter (SLC6A3)
9. Transport: Dopamine => Dopamine [Extracellular Space]
10. Adenosine triphosphate [Neuron, Cytoplasm] + Water [Neuron, Cytoplasm] + 3 Sodium [Neuron, Cytoplasm] + 2 Potassium [Neuron, Extracellular Space] => Adenosine diphosphate [Neuron, Cytoplasm] + Phosphate [Neuron, Cytoplasm] + 3 Sodium [Neuron, Extracellular Space] + 2 Potassium [Neuron, Cytoplasm]; catalyst: Sodium/potassium ATPase (ATP1A3, ATP1A2, FXYD2, ATP1B3, ATP1A4, ATP1B2, ATP1B1, ATP1A1) in Cell Membrane; EC 3.6.3.9
11. Pro-opiomelanocortin (POMC) => Beta-endorphin (POMC); catalyst: Neuroendocrine convertase 2 (PCSK2); EC 3.4.21.94
12. Transport: Beta-endorphin (POMC) => Beta-endorphin (POMC) [Extracellular Space]

## Regulation
Activation (+): Norepinephrine activation of Alpha-1A adrenergic receptor; Alpha-1A adrenergic receptor (ADRA1A) [Cell Membrane]; Norepinephrine [Extracellular Space]
Activation (+): Dopamine activation of dopamine receptor; Dopamine [Extracellular Space]; D(1A) dopamine receptor (DRD1) [Cell Membrane]
Inhibition (-): Sodium channel (SCN1B, SCN10A) [Cell Membrane]; Chloroprocaine; Chloroprocaine inhibition of Sodium Channel
Activation (+): Beta-Endorphin activation of Mu-Type Receptor; Beta-endorphin (POMC) [Extracellular Space]; Mu-type opioid receptor (OPRM1) [Cell Membrane]
Activation (+): Serotonin activate of 5-hydroxytryptamine receptor 1A; 5-hydroxytryptamine receptor 1A (HTR1A) [Cell Membrane]; Serotonin [Extracellular Space]

## Linked pathways
Beta-Endorphin activation of Mu-Type Receptor; Serotonin activate of 5-hydroxytryptamine receptor 1A; Norepinephrine activation of Alpha-1A adrenergic receptor; Dopamine activation of dopamine receptor; Chloroprocaine inhibition of Sodium Channel

## References
PMID 19465198, PMID 8646465, PMID 9839820, PMID 16641997, PMID 21248752, PMID 7851891, PMID 19710327, PMID 29992740, PMID 11176968, PMID 10049321, PMID 8898206, PMID 1385409, PMID 1309651, PMID 7916667, PMID 9880589, PMID 10766861, PMID 10762351, PMID 9843794

Pathway: Chloroprocaine Action Pathway (SMP0000394, PW000400)